4-hydroxy-2-hexenal
Homo sapiens, Comparative Toxicogenomics Database, MeSH C045934

4-hydroxy-2-hexenal results in increased expression of mRNA:
- ACTA2, MMP9, VIM (PMID 28760545)

4-hydroxy-2-hexenal results in decreased expression of mRNA:
- CDH1 (PMID 28760545)

4-hydroxy-2-hexenal results in increased expression of protein:
- MMP9 (PMID 28760545)

Interactions in context:
- AKR1B1 protein affects the reduction of 4-hydroxy-2-hexenal (PMID 11306073)
- AKR1B1 protein results in increased reduction of 4-hydroxy-2-hexenal (PMID 9890881)

Effects on cell and tissue processes:
- 4-hydroxy-2-hexenal results in decreased intermediate filament cytoskeleton organization, in Kidney Tubules, Proximal, Epithelial Cells, Cell Line (PMID 28760545)
- 4-hydroxy-2-hexenal results in increased positive regulation of cell death, in Kidney Tubules, Proximal, Epithelial Cells, Cell Line (PMID 28760545)
- 4-hydroxy-2-hexenal results in increased positive regulation of epithelial to mesenchymal transition, in Kidney Tubules, Proximal, Epithelial Cells, Cell Line (PMID 28760545)
